Phenylephrine and ketorolac
KEGG drug D10837
Also called: Omidria (TN)

## Properties
  Component: (Phenylephrine | Phenylephrine hydrochloride), Ketorolac

## Efficacy
  Analgesic, Miosis prophylactic

## Classification
  Anatomical Therapeutic Chemical (ATC) classification > S SENSORY ORGANS > S01 OPHTHALMOLOGICALS > S01F MYDRIATICS AND CYCLOPLEGICS > S01FB Sympathomimetics excl. antiglaucoma preparations > S01FB51 Phenylephrine and ketorolac
  USP drug classification > Ophthalmic Agents > Ophthalmic Agents, Combinations > Ketorolac / Phenylephrine
  New drug approvals in Europe [br08329.html] > European public assessment reports (EPAR) authorised medicine

## Comment
  ATC code: S01FB51
  Product: D10837<US>

## Cross-references
  PubChem: 319902637
